Curated chemical-gene interactions, Comparative Toxicogenomics Database
Organism: Drosophila melanogaster

The compound results in increased expression of mRNA:
- Cyp6a2 (PMID 20582327)

Compound: Limonene (MeSH D000077222)
